# PsrA regulon

Organism: Dechloromonas aromatica RCB
Source: RegPrecise 3
Regulator type: Transcription factor
Regulation mode: repressor
Size: 13 genes in 3 operons
Method: comparative genomics reconstruction; positions are relative to the first gene's start codon

Regulated operons:
- acdB-acdA-Daro_1551-Daro_1552-fadD-Daro_1554-acdH. Site: ATTCAAACGTTCGTTTTATT at -58 (score 6). Genes: acdB (Daro_1549): Enoyl-CoA hydratase (EC 4.2.1.17) / 3,2-trans-enoyl-CoA isomerase (EC 5.3.3.8) / 3-hydroxyacyl-CoA dehydrogenase (EC 1.1.1.35); acdA (Daro_1550): 3-ketoacyl-CoA thiolase (EC 2.3.1.16) @ Acetyl-CoA acetyltransferase (EC 2.3.1.9); Daro_1551: hypothetical protein; Daro_1552: FIG026291: Hypothetical periplasmic protein; fadD (Daro_1553): Long-chain-fatty-acid--CoA ligase (EC 6.2.1.3); Daro_1554: Dioxygenases related to 2-nitropropane dioxygenase; acdH (Daro_1555): Acyl-CoA dehydrogenase (EC 1.3.99.3).
- fadL. Sites: TTTCCAACAGTCATTTGAAT at -122 (score 4.7); TTTCAAACGTTTGTTTGAGA at -83 (score 5.8). Genes: fadL (Daro_1548): Long-chain fatty acid transport protein.
- psrA-fadE-fadA-Daro_1546-fadB. Site: ATTCAAACGAACGTATGAAT at -34 (score 6). Genes: psrA (Daro_1543): Predicted transcriptional regulator for fatty acid degradation PsrA, TetR family; fadE (Daro_1544): Acyl-CoA dehydrogenase, short-chain specific (EC 1.3.99.2); fadA (Daro_1545): 3-ketoacyl-CoA thiolase (EC 2.3.1.16) @ Acetyl-CoA acetyltransferase (EC 2.3.1.9); Daro_1546: DegV family protein; fadB (Daro_1547): Enoyl-CoA hydratase (EC 4.2.1.17) / 3-hydroxyacyl-CoA dehydrogenase (EC 1.1.1.35) / 3-hydroxybutyryl-CoA epimerase (EC 5.1.2.3).

Biological process: Fatty acid degradation
Effector: Oleate
Regulator family: TetR
Regulator locus tag: Daro_1543
Regulog: PsrA - Various betaproteobacteria
